MNXR194728: lysine--tRNA ligase

Reaction: Acc-tRNA(Lys) + L-lysine + ATP = diphosphate + AMP + L-Lysyl-tRNA(Lys)
Not balanced or not checked.
EC numbers: 6.1.1.6 (lysine--tRNA ligase)

The same reaction in each source database:
- SABIO-RK 15258: ATP + L-Lysine + Acc-tRNA(Lys) = Diphosphate + AMP + L-Lysyl-tRNA(Lys)
